Regulon: OhrR regulon
Species: Sinorhizobium meliloti 1021
Database: CollecTF
Regulator gene: Q92MX6

Repressed targets (1):
- SMc00040: site GCAAATTAATTTTG at NC_003047.1:1057509-1057522, Beta-gal reporter assay, EMSA, GUS reporter gene assay, Site directed mutagenesis, PMID 21569462; site GCAAATTGCTTTGC at NC_003047.1:1057496-1057509, Beta-gal reporter assay, EMSA, GUS reporter gene assay, Site directed mutagenesis, PMID 21569462
